SIGIRR (single immunoglobulin and toll-interleukin 1 receptor (TIR) domain)
Signalling relations curated in SPIKE. Organism: Homo sapiens.

Interacts with: RPN1 (Y2H) [PMID 16169070, 17145710]; ENO2 (Y2H) [PMID 16169070, 17145710]